# Neuroblastomas
Organism: Homo sapiens
Source: UniProt tissue, tissue

Members (5):
1. CDK6, HTATIP2, MYCN, NTN1, TIAM1